Pathway figure: Computational modeling framework
Paper: MicroRNA pharmacogenomics based integrated model of miR-17-92 cluster in sorafenib resistant HCC cells reveals a strategy to forestall drug resistance. Faryal Mehwish Awan, et al. Sci Rep. 2017;7:11448. PMC5597599, F13
Candidate Homo sapiens genes, from OCR of the figure and alias matching: EGF, SOCS3, MAPK14

Caption: Computational modeling framework. HPN model illustrating miR-17-92 cluster mediated sorafenib resistance pathway. A standard place is demonstrated as circlel ○ representing enzymes, signaling proteins and complexes. Continuous transition is showed as square & representing all cellular processes i.e. inhibition and activation. miRNAs with red circle represent positive effect on sorafenib resistance while miRNAs with yellow circle represents negative effect on sorafenib resistance.
